MED20
Organism: Homo sapiens

Complexes listed under this subunit:
- MED18-MED20-MED29 mediator subcomplex: MED18, MED20, MED29 [CORUM, Compleat; PMID 14576168]